# Carnitine operon protein CaiE (caiE, b0035, UniProt P39206)

Organism: Escherichia coli K-12 MG1655
General function: carnitine metabolic process
Specific function: Overproduction of CaiE stimulates the activity of CaiB and CaiD.

## Gene Ontology
Function: carnitine dehydratase activity; carnitine metabolic process; transferase activity